FAM192BP (Homo sapiens): relations recorded in Comparative Toxicogenomics Database

FAM192BP is affected by cobalt dichloride [PMID 19320972].